MNXR160150: Octanoyl acyl carrier proteinmalonyl CoA C acyltransferase

Reaction: Trans Oct 2 enoyl acp (MNXM1091739) + NADH (MNXM10) = Octanoyl acyl carrier protein (MNXM1093477) + NAD(+) (MNXM8)
Not balanced or not checked.
Compounds:
- Trans Oct 2 enoyl acp (MNXM1091739; biggM:2toceacp)
- NADH (MNXM10; chebi:57945), C21H27N7O14P2, charge -2, SMILES NC(=O)C1=CN([C@@H]2O[C@H](COP(=O)([O-])OP(=O)([O-])OC[C@H]3O[C@@H](N4C=NC5=C4N=CN=C5N)[C@H](O)[C@@H]3O)[C@@H](O)[C@H]2O)C=CC1
- Octanoyl acyl carrier protein (MNXM1093477; biggM:octacp)
- NAD(+) (MNXM8; chebi:57540), C21H26N7O14P2, charge -1, SMILES NC(=O)C1=CC=C[N+]([C@@H]2O[C@H](COP(=O)([O-])OP(=O)([O-])OC[C@H]3O[C@@H](N4C=NC5=C4N=CN=C5N)[C@H](O)[C@@H]3O)[C@@H](O)[C@H]2O)=C1

The same reaction in each source database:
- BiGG OCMAT3 (Octanoyl acyl carrier proteinmalonyl CoA C acyltransferase): Nicotinamide adenine dinucleotide + Octanoyl acyl carrier protein = H+ + Nicotinamide adenine dinucleotide - reduced + Trans Oct 2 enoyl acp
